HutC regulon
Vibrio salmonicida LFI1238, RegPrecise 3

Biological process: Histidine utilization
Effector: cis-Urocanic acid
Regulator family: GntR/Others
Regulator locus tag: VSAL_II0704
Regulog: HutC - Vibrionales
Regulator type: Transcription factor
Regulation mode: repressor
Size: 5 genes in 2 operons
Method: comparative genomics reconstruction; positions are relative to the first gene's start codon

Regulated operons:
Operon hutI-hutG2-hutU-hutH
  Site: TTATTTGTATATACATATTA at -52 (score 5.5)
  hutI (VSAL_II0705): Imidazolonepropionase (EC 3.5.2.7)
  hutG2 (VSAL_II0706): Formiminoglutamase (EC 3.5.3.8)
  hutU (VSAL_II0707): Urocanate hydratase (EC 4.2.1.49)
  hutH (VSAL_II0708): Histidine ammonia-lyase (EC 4.3.1.3)
Operon hutC
  Site: TTATTTGTATAGTCAATTTA at -33 (score 4.9)
  hutC (VSAL_II0704): Histidine utilization repressor, GntR family
